Regulon: ModE regulon
Organism: Chlorobium ferrooxidans DSM 13031
Source: RegPrecise 3
Regulator type: Transcription factor
Regulation mode: repressor (activator)
Size: 4 genes in 1 operons
Method: comparative genomics reconstruction; positions are relative to the first gene's start codon
Biological process: Molybdopterin biosynthesis
Effector: Molybdate
Regulator family: ModE
Regulator locus tag: CferDRAFT_1920
Regulog: ModE - Chlorobiales

Regulated operons:
- modA-modB-modC-modD. Site: CTCCGTTATTTCATATAATACATAACGAAA at -45 (score 6.6). Genes: modA (CferDRAFT_1916): Molybdenum ABC transporter, periplasmic molybdenum-binding protein ModA (TC 3.A.1.8.1); modB (CferDRAFT_1917): Molybdenum transport system permease protein ModB (TC 3.A.1.8.1); modC (CferDRAFT_1918): Molybdenum transport ATP-binding protein ModC (TC 3.A.1.8.1); modD (CferDRAFT_1919): Molybdenum transport system protein ModD.
